A KEGG ortholog group

[Functional classification]
- KEGG Orthology (KO) > Brite Hierarchies > Protein families: signaling and cellular processes > Cilium and associated proteins
- KEGG Orthology (KO) > Brite Hierarchies > Protein families: signaling and cellular processes > Cytoskeleton proteins
- Cilium and associated proteins > Primary cilia and associated proteins > Tubulin polyglutamylase and associated proteins
- Cytoskeleton proteins > Eukaryotic cytoskeleton proteins > Microtubules > Tubulin-binding proteins > Tubulin modification proteins > Other tubulin modification proteins

The ortholog described above: tubulin monoglycylase TTLL3/8
KEGG ortholog K16608
Symbol: TTLL3_8
EC: 6.3.2.-

[Genes in model organisms]
- Homo sapiens (human): TTLL8, TTLL3
- Mus musculus (house mouse): Ttll3, Ttll8
- Drosophila melanogaster (fruit fly): TTLL3B, TTLL3A
- Rattus norvegicus (rat): Ttll8, Ttll3
- Danio rerio (zebrafish): ttll3

[Cross-references]
- GO: 0070735

[References]
- Janke C et al. Tubulin polyglutamylase enzymes are members of the TTL domain protein family. Science 308:1758-62 (2005) doi:10.1126/science.1113010
- Rogowski K et al. Evolutionary divergence of enzymatic mechanisms for posttranslational polyglycylation. Cell 137:1076-87 (2009) doi:10.1016/j.cell.2009.05.020
